MNXR115424: lysoplasmalogenase

Reaction: sn-glycerol 3-phosphocholine (MNXM1369256) + a fatty aldehyde (MNXM53135) = a 1-(1-alkenyl)-sn-glycero-3-phosphocholine (MNXM730074) + H2O (WATER)
Not balanced or not checked.
EC numbers: 3.3.2.2 (lysoplasmalogenase)

The same reaction in each source database:
- MetaCyc 3.3.2.2-RXN: a 1-(1-alkenyl)-sn-glycero-3-phosphocholine + H2O => sn-glycero-3-phosphocholine + a fatty aldehyde
- ModelSEED rxn46875: H2O + 1-Alkenylglycerophosphocholine = Glycerophosphocholine + Fatty-Aldehydes
